SynGO synapse annotation of Wasl
Organism: Rattus norvegicus
Type: Gene Ontology causal activity model
Rationale: Fig.2: "Inhibition of N-WASP activity by wiskostatin affects excitatory, but not inhibitory, synapses." - Literal: "wiskostatin treatment had a significant effect on the density of excitatory glutamatergic synapses as the number of PSD-95 puncta was decreased by >50% (Fig. 2C). Because excitatory synapses can form on dendritic spines or on the dendritic shaft, we assessed the effects of wiskostatin treatment on each of these types of excitatory synapses. Wiskostatin treatment decreased the number of excitatory synapses that formed on spines by almost 90% (20.4 ± 1.7 in controls versus 2.3 ± 0.6 in wiskostatin-treated) but had no significant effect on shaft synapses (20.2 ± 1.7 in controls versus 19.6 ± 1.6 in wiskostatin-treated)." Fig.3: "Knock down of endogenous N-WASP affects spines and synapses." - Literal: "When neurons were transfected with the N-WASP RNAi construct at day 6 and then fixed and stained for SV2 and PSD-95 at day 12, a 2- to 3-fold decrease in the number of dendritic spines and synapses was observed compared with cells expressing a scrambled RNAi construct or empty pSUPER vector (Fig. 3, B and C, and supplemental Fig. S2)." Fig.4: "N-WASP binding to actin and the Arp 2/3 complex is important for dendritic spine and synapse formation." - Literal: "Expression of GFP-N-WASP caused a small but significant increase in the density of dendritic spines and synapses compared with GFP alone (Fig. 4, B and C). Expression of N-WASP lacking the C-terminal VCA region (ΔWA) significantly decreased the number of spines and synapses compared with control neurons expressing GFP, but protrusions were still observed along the dendrites of N-WASP-ΔWA-expressing neurons (Fig. 4, B and C, and supplemental Fig. S3).". Experimental description: Cell Culture and Transfection-Hippocampal low density cultures were prepared as described previously (18). Reference 18 is entitled: Rat Hippocampal Neurons in Low-density Culture (Banker, G., and Goslin, K., eds) pp. 339-370, MIT Press, Cambridge, MA 8/2/2018 Pim - Species of overexpressed N-Wasp is not stated in the paper. Annotation was made based on the endogenous N-Wasp protein.
Gene products: Wasl

Annotated activities:
1. activity of Wasl [RNAi, cell-based assay, over expression analysis, pharmacological assay, wide-field fluorescence microscopy: PMID 18430734]
   part of: postsynapse organization (occurs in glutamatergic synapse (part of hippocampal formation)) [PMID 18430734]